A compound

## Properties
Formula: C56H92O27
Exact mass: 1196.5826
Mol weight: 1197.31

## Classification
Phytochemical compounds > Terpenoids > Steroids > Spirostan

Name of this compound: Tigonin
KEGG compound C08915

## Cross-references
CAS: 1329-83-5
PubChem: 11107
ChEBI: 9596
KNApSAcK: C00003594
NIKKAJI: J2.767.322H
